# L-fuculokinase (fucK, b2803, UniProt P11553); also called L-fuculose kinase

Organism: Escherichia coli K-12 MG1655
EC: 2.7.1.51, 2.7.1.-
General function: Involved in phosphotransferase activity, alcohol group as acceptor
Specific function: ATP + L-fuculose = ADP + L-fuculose 1- phosphate

## Reactions
Adenosine triphosphate + keto-L-rhamnulose => L-fuculose 1-phosphate + Adenosine diphosphate + Hydrogen ion + L-Fuculose 1-phosphate + ADP
D-Ribulose + Adenosine triphosphate => Adenosine diphosphate + Hydrogen ion + D-Ribulose-1-phosphate + ADP

## Pathways
Fructose and mannose metabolism (ec00051); Microbial metabolism in diverse environments (ec01120)

## Metabolites
Adenosine monophosphate; Adenosine triphosphate; ADP; D-Ribulose; D-Ribulose-1-phosphate; Hydrogen ion; L-Fuculose; L-Fuculose 1-phosphate

## Gene Ontology
Function: catalytic activity; L-fuculokinase activity; phosphotransferase activity, alcohol group as acceptor; transferase activity; transferase activity, transferring phosphorus-containing groups
Process: carbohydrate metabolic process; metabolic process; primary metabolic process

## References
PMID 9278503, PMID 16738553, PMID 2664711